MNXR165530: ribosyldihydronicotinamide dehydrogenase (quinone)

Reaction: beta-nicotinamide D-riboside + a quinol = H(+) + 1-(beta-D-ribofuranosyl)-1,4-dihydronicotinamide + a quinone
Mass and charge balanced.
Compounds:
- beta-nicotinamide D-riboside (MNXM1101283; chebi:15927), C11H15N2O5, charge 1, SMILES NC(=O)C1=C[N+]([C@@H]2O[C@H](CO)[C@@H](O)[C@H]2O)=CC=C1
- a quinol (MNXM56807; chebi:24646), C6H2O2*4, charge 0, SMILES [*]C1=C([*])C(O)=C([*])C([*])=C1O
- H(+) (MNXM1; mnx:PROTON), H, charge 1, SMILES [H+]
- 1-(beta-D-ribofuranosyl)-1,4-dihydronicotinamide (MNXM6592; chebi:55458), C11H16N2O5, charge 0, SMILES NC(=O)C1=CN([C@@H]2O[C@H](CO)[C@@H](O)[C@H]2O)C=CC1
- a quinone (MNXM740099; chebi:132124), C6O2*4, charge 0, SMILES [*]C1=C([*])C(=O)C([*])=C([*])C1=O
EC numbers: 1.10.5.1 (ribosyldihydronicotinamide dehydrogenase (quinone))

The same reaction in each source database:
- Rhea 12364: 1-(beta-D-ribofuranosyl)-1,4-dihydronicotinamide + a quinone + H(+) = beta-nicotinamide D-riboside + a quinol
